S-adenosyl-L-methionine biosynthesis in Pseudomonas aeruginosa (strain LESB58)

Class: Amino-acid biosynthesis

Sub-pathway: S-adenosyl-L-methionine from L-methionine
Step 1 of 1: S-adenosylmethionine synthase, gene metK (PLES_05441), UniProt B7V4D3, EC 2.5.1.6
  L-methionine + ATP + H2O = S-adenosyl-L-methionine + phosphate + diphosphate [RHEA:21080]
  Cofactors: Mg(2+), K(+)
  Location: Cytoplasm
  Function: Catalyzes the formation of S-adenosylmethionine (AdoMet) from methionine and ATP. The overall synthetic reaction is composed of two sequential steps, AdoMet formation and the subsequent tripolyphosphate hydrolysis which occurs prior to release of AdoMet from the enzyme.
  Evidence for the pathway: by sequence model
